S-adenosylmethionine biosynthesis

Organism: Mus musculus
Source: MouseCyc (gene list; steps from MetaCyc)

Identifier: SAM-PWY
Synonyms: S-adenosylmethionine biosynthesis
Pathway class: S-adenosyl-L-methionine Biosynthesis
Part of: superpathway of S-adenosyl-L-methionine biosynthesis; aspartate superpathway; L-methionine salvage cycle II (plants); L-methionine salvage cycle I (bacteria and plants); L-cysteine biosynthesis VI (from L-methionine)
Linked pathways: L-methionine -> L-methionine biosynthesis I
Expected taxonomic range: Viridiplantae; Fungi; Archaea; Bacteria
References: PMID 2535470

Summary (from the reference record of this pathway):
It has been said that no biological compound functions in as many different types of biological reactions as S-adenosyl-L-methionine (known as SAM or AdoMet). It is probably second only to ATP in the variety of reactions for which it serves as a cofactor. SAM is found in all living organisms, and fulfils three important roles:

* In transmethylation, SAM is the principal biological methyl donor.

* In transsulfuration, the sulfur atom of the SAM is converted via a series of enzymatic steps to cysteine, a precursor of taurine and glutathione, a major cellular anti-oxidant.

* In polyamine biosynthesis, SAM is the donor of aminopropyl groups.

The structure of SAM was first elucidated by Cantoni in 1951 [Cantoni51]. The key to SAM's activity lies in the presence of the high energy sulfonium ion, which activates each of the attached carbons toward nucleophilic attack. In most cases, SAM reacts by transfer of the S-methyl group to a long list of possible acceptors in transmethylation reactions.

SAM is synthesized in the cytosol of every cell from L-methionine and ATP, in a reaction catalyzed by methionine adenosyltransferase. In animals, up to half of the daily intake of L-methionine is converted to SAM. In this unusual reaction, the adenosyl moiety of ATP is transferred to methionine, forming a sulfonium ion which is a high energy reagent that can easily transfer its methyl group to a large variety of acceptor substrates including nucleic acids, proteins, phospholipids, biologic amines, and a long list of small molecules [Lu00].

Reactions in order:
1. ATP + L-methionine + H2O => S-adenosyl-L-methionine + phosphate + diphosphate (EC 2.5.1.6; S-ADENMETSYN-RXN)

Genes (3): Mat2a, Mat1a, Mat2b
